A compound

[Properties]
* Formula: C5H12N2O2
* Exact mass: 132.0899
* Mol weight: 132.16

[Reactions]
* D-Ornithine <=> this compound (R02461, EC 5.4.3.5)
* this compound + H2O + NAD+ <=> 2-Amino-4-oxopentanoic acid + Ammonia + NADH + H+ (R04200, EC 1.4.1.12, 1.4.1.26)
* this compound + NADP+ + H2O <=> 2-Amino-4-oxopentanoic acid + NADPH + Ammonia + H+ (R04201, EC 1.4.1.12)

[Pathways]
* D-Amino acid metabolism (map00470)
* Metabolic pathways (map01100)

This compound is (2R,4S)-2,4-Diaminopentanoate.
KEGG compound C03943
Also called: D-threo-2,4-Diaminopentanoate; 2,4-Diaminopentanoate

[Cross-references]
* PubChem: 6667
* ChEBI: 4280
* J-GLOBAL: J2.362.123A
